RPS25A (SGD:S000003259)
GO-CAM causal activity model. Organism: Saccharomyces cerevisiae S288C.

Annotated activities:
- RPS25A acts in cytoplasmic translation [curator inference: PMID 6814480]
- RPS25A has structural constituent of ribosome [direct assay: PMID 6814480]
Other statements:
- RPS25A (part of cytosolic small ribosomal subunit) [direct assay: PMID 6814480]